Concurrent deregulation of the top five canonical pathways in retinoblastoma (RB) tumors
Differential gene expression profile of retinoblastoma compared to normal retina. Arupa Ganguly, et al. Mol Vis. 2010;16:1292-1303. PMC2904042, F2

The concurrent deregulation of the top five canonical pathways in retinoblastoma (RB) tumors. The DNA damage response pathway with breast cancer associated gene 1 (BRCA1) at the center was the top canonical pathway identified with differential gene expression of the RB1 gene. The other pathways were overlaid on this pathway retaining the relationships curated in the knowledge base of Ingenuity software (Redwood, CA).

Candidate Homo sapiens genes, from OCR of the figure and alias matching: FANCD2, ATM, BRCA1, MRE11
